Glycogen biosynthesis in Hydrogenobaculum sp. (strain Y04AAS1)

Class: Glycan biosynthesis

Member: Glycogen synthase, gene glgA (HY04AAS1_0004), UniProt B4U626, EC 2.4.1.21
  [(1->4)-alpha-D-glucosyl](n) + ADP-alpha-D-glucose = [(1->4)-alpha-D-glucosyl](n+1) + ADP + H(+) [RHEA:18189]
  Function: Synthesizes alpha-1,4-glucan chains using ADP-glucose.
  Evidence for the pathway: by sequence model
